RHEA:47948: thiamine phosphate phosphatase

Enzyme classification: EC 3.1.3.100, thiamine phosphate phosphatase
Equation: thiamine phosphate + H2O = thiamine + phosphate
Left side:
- thiamine phosphate [thiamine(1+) monophosphate(2−)]: CHEBI:37575; formula C12H16N4O4PS, charge -1; SMILES Cc1ncc(C[n+]2csc(CCOP(=O)([O-])[O-])c2C)c(N)n1
- H2O [water]: CHEBI:15377; formula H2O, charge 0; SMILES O
Right side:
- thiamine [thiamine(1+)]: CHEBI:18385; formula C12H17N4OS, charge 1; SMILES Cc1ncc(C[n+]2csc(CCO)c2C)c(N)n1
- phosphate [hydrogenphosphate]: CHEBI:43474; formula HO4P, charge -2; SMILES O=P([O-])([O-])O
Reaction SMILES (left to right): CC1=NC(N)=C(C[N+]2=CSC(CCOP(=O)([O-])[O-])=C2C)C=N1.[H]O[H]>>CC1=NC=C(C[N+]2=CSC(CCO)=C2C)C(N)=N1.O=P([O-])([O-])O
Status: approved, chemically balanced.
Gene Ontology function: GO:0042131 thiamine phosphate phosphatase activity
Cross-references: MetaCyc RXNQT-4191; KEGG R02135

Enzymes curated in Swiss-Prot (2 proteins, 1 organisms):
- Arabidopsis thaliana (Mouse-ear cress): TH2, Bifunctional TH2 protein, mitochondrial (F4KFT7; experimental; PMID:27677881); At4g29530, Thiamine phosphate phosphatase-like protein (Q9SU92; experimental; PMID:26537753)

Literature: PMID:16666289, PMID:25816604, PMID:181359, PMID:26537753, PMID:2407294, PMID:27677881, PMID:1868574, PMID:19888457
